Organism: Homo sapiens
Source: UniProt family, family

Members (2):
PAPSS1, PAPSS2

Category: APS kinase family; Sulfate adenylyltransferase